A lipid-related gene of Homo sapiens (LIPID MAPS Proteome Database).

Summary: This gene encodes a member of the oxysterol-binding protein (OSBP) family, a group of intracellular lipid receptors. Like most members, the encoded protein contains an N-terminal pleckstrin homology domain and a highly conserved C-terminal OSBP-like sterol-binding domain. [provided by RefSeq, Jul 2008]
Similarity: Belongs to the OSBP family.
Similarity: Contains 1 PH domain. {ECO
Subcellular Location: Late endosome membrane . Golgi apparatus, trans-Golgi network membrane . Note=Localizes at the Golgi-late endosome interface.
Subunit: Heterodimer with OSBPL9.
Tissue Specificity: Present at highest levels in ovary, testis, kidney, liver, stomach, brain, and adipose tissue. Strong expression (at protein level) in epithelial cells of kidney tubules, testicular tubules, caecum, and skin.
GO function: lipid binding (IEA)
GO process: fat cell differentiation (IMP); lipid transport (IEA); positive regulation of sequestering of triglyceride (IMP)
GO component: endosome (IEA); Golgi apparatus (IEA); membrane (IEA)
Domains: Oxysterol-binding protein; Oxysterol-binding protein, conserved site; Pleckstrin homology domain; Pleckstrin homology-like domain

Together, these records describe OSBPL11, oxysterol binding protein-like 11 (Homo sapiens).